Published model T_Maritima: Energy Metabolism
Organism: Thermotoga maritima MSB8
7 reactions and 24 genes.
The model file names no subsystems; reactions are grouped by the subsystem or pathway that their identifiers have in BiGG, VMH, KEGG or MetaCyc, so a group may be only a fragment of its pathway.

1. ATP synthase (10 protons for three ATP) (ATPS10_3)
   3 ADP [cytoplasm] + 10 H+ [extracellular] + 3 Phosphate [cytoplasm] => 3 ATP [cytoplasm] + 3 H2O [cytoplasm] + 7 H+ [cytoplasm]
   Genes: TM_1612 and TM_1616 and TM_1609 and TM_1610 and TM_1615 and TM_1614 and TM_1611 and TM_1613

2. quinon:iron(III) oxidoreductase (FERIRDe)
   2 Fe3+ [extracellular] + Ubiquinol [cytoplasm] => 2 Fe2+ [extracellular] + 2 H+ [extracellular] + Ubiquinone [cytoplasm]

3. Official Name Ferredoxin hydrogenase (HYDFDi)
   ferredoxin (reduced form 4:2) + 2 H+ => ferredoxin (oxidized form 4:2) + H2  (cytoplasm)
   Genes: TM_1426 and TM_1425 and TM_1424

4. NAD-linked hydrogenase (NAD_H2), EC 1.12.1.2, 1.12.1.5
   H+ + NADH => H2 + NAD+  (cytoplasm)
   Genes: TM_1426 and TM_1425 and TM_1424

5. NADH dehydrogenase (NADHDH)
   3 H+ [cytoplasm] + NADH [cytoplasm] + Ubiquinone [cytoplasm] => 2 H+ [extracellular] + NAD+ [cytoplasm] + Ubiquinol [cytoplasm]
   Genes: TM_1216 or TM_1215 or TM_0201 or TM_1213 or (TM_1105 or TM_1212) or TM_1214 or TM_1211 or (TM_0228 or TM_0010) or TM_0012

6. succinate dehydrogenase cytochrome b (SUCD3)
   FADH2 + Ubiquinone <=> FAD + Ubiquinol  (cytoplasm)
   Genes: TM_0428 and TM_0427

7. sulfide dehydrogenase (SULFDH), EC 1.8.1.18
   H+ + NADPH + Sulfur => Hydrogen sulfide + NADP+  (cytoplasm)